Ligand: α-conotoxin MII
Type: peptide

Targets:
nicotinic acetylcholine receptor α3 subunit [CHRNA3] (antagonist, selective; human; α3β2)
nicotinic acetylcholine receptor α5 subunit [CHRNA5] (antagonist, selective; human)
nicotinic acetylcholine receptor α6 subunit [CHRNA6] (antagonist, selective; human; α6β2*)